Compound: Tigogenin
KEGG compound C08914
Also called: 5-alpha-Spirostan-3-beta-ol

Properties
Formula: C27H44O3
Exact mass: 416.3290
Mol weight: 416.64

Classification
Compounds with biological roles > Steroids > 27-Carbon atoms > Spirostan derivatives
Lipids > ST  Sterol lipids > ST01 Sterols > ST0108 Spirostanols and derivatives
Phytochemical compounds > Terpenoids > Steroids > Spirostan

Cross-references
CAS: 77-60-1
PubChem: 11106
ChEBI: 9595
LIPIDMAPS: LMST01080009
KNApSAcK: C00003593
J-GLOBAL: J4.209I
